EC 4.2.3.73: valencene synthase (BRENDA)
Reaction: (2E,6E)-farnesyl diphosphate = (+)-valencene + diphosphate
Class: Lyases > Carbon-oxygen lyases > Acting on phosphates
Synonyms: CsTPS1, terpene synthase 1, Val, ValCS, VitiM4670, VvVal
KEGG pathways: Sesquiterpenoid and triterpenoid biosynthesis
MetaCyc pathways: valencene and 7-epi-alpha-selinene biosynthesis

Protein:
- Vitis vinifera cv. Gewuerztraminer, Callitropsis nootkatensis [Luecker 2004, Guo 2018]
- cultivar Newhall; Citrus sinensis [Shen 2016]
- hybrid Temple; Citrus reticulata [Yu 2015]
- TPS1 (Q71MJ3); Citrus sinensis [Farhi 2011, Frohwitter 2014]
- TPS1 (S4SC87) (Nootka cypress); Callitropsis nootkatensis [Cankar 2015]
- V9N2L5; Callitropsis nootkatensis [Scholtmeijer 2014, Frohwitter 2014, Beekwilder 2014]
- ValCS (Q6Q3H2); Vitis vinifera, Vitis vinifera L. cv. Cabernet Sauvignon [Luecker 2004, Martin 2009]

Natural substrates and products:
- (2E,6E)-farnesyl diphosphate -> (+)-valencene + beta-elemene + diphosphate; Callitropsis nootkatensis [Cankar 2015]
- (2E,6E)-farnesyl diphosphate -> (+)-valencene + diphosphate; Callitropsis nootkatensis, Citrus reticulata, Citrus sinensis [Guo 2018, Yu 2015, Shen 2016]
- farnesyl diphosphate -> (+)-valencene + diphosphate (product: 49.5% (+)-valencene and 35.5% (-)-7-epi-alpha-selinene, plus minor amounts of alpha-selinene, epi-aristolochene, E-beta-caryophyllene, alpha-humulene); Vitis vinifera, Vitis vinifera cv. Gewuerztraminer [Luecker 2004]

Substrates and products:
- no substrate: geranyl diphosphate or geranylgeranyl diphosphate; Vitis vinifera, Vitis vinifera cv. Gewuerztraminer [Luecker 2004]
- (2E,6E)-farnesyl diphosphate -> (+)-valencene + diphosphate (product: 49.5% (+)-valencene and 35.5% (-)-7-epi-alpha-selinene, plus minor amounts of alpha-selinene, epi-aristolochene, E-beta-caryophyllene, alpha-humulene); Vitis vinifera, Vitis vinifera cv. Gewuerztraminer [Luecker 2004]
- (2E,6E)-farnesyl diphosphate -> (+)-valencene + diphosphate (product: about 49%, plus 35.5% (-)-7-epi-alpha-selinene); Vitis vinifera [Luecker 2004]
- (2E,6E)-farnesyl diphosphate -> (+)-valencene + diphosphate (product: plus minor product germacrene A. At pH 7, germacrene A accounts for approximately 6% of the total sesquiterpenes produced. With increasing pH, the amount of side-product germacrene A also increases); Callitropsis nootkatensis [Beekwilder 2014]
- farnesyl diphosphate -> (+)-valencene + diphosphate (product: plus 7-epi-alpha-selinene); Vitis vinifera, Vitis vinifera L. cv. Cabernet Sauvignon [Martin 2009]

KM:
- 0.00104 mM for (2E,6E)-farnesyl diphosphate (pH 7.0, 30°C); Callitropsis nootkatensis [Beekwilder 2014]

kcat:
- 0.0032 s-1 for (2E,6E)-farnesyl diphosphate (pH 7.0, 30°C); Callitropsis nootkatensis [Beekwilder 2014]

kcat/KM:
- 3.4 mM-1 s-1 for (2E,6E)-farnesyl diphosphate (pH 7.0, 30°C); Callitropsis nootkatensis [Beekwilder 2014]

Expression:
- down-regulated (transcript levels are low in open pre-anthesis flowers, flowers after anthesis, or at early onset of fruit development); Vitis vinifera [Luecker 2004]
- up-regulated (the transcription factor CitAP2.10 induces enzyme mRNA accumulation); Citrus sinensis [Shen 2016]

Source tissue:
- expression in different tissues from the tree correlates well with nootkatone content; Callitropsis nootkatensis [Beekwilder 2014]
- transcript levels are low in open pre-anthesis flowers, flowers after anthesis, or at early onset of fruit development; Vitis vinifera [Luecker 2004]
- anther; Vitis vinifera [Martin 2009]
- flower (male flower parts of grapevines are responsible for sesquiterpenoid floral scent formation. Sesquiterpene volatiles, which are emitted with a light-dependent diurnal pattern early in the morning at prebloom and bloom, are localized to anthers and, more specifically, within the developing pollen grains); Vitis vinifera [Martin 2009]
- flower (strongest hybridization signals with RNA from flower budsand strongly reduced transcript levels in pre- and postanthesis open flowers and in set flowers at early fruit onset); Vitis vinifera [Luecker 2004]
- fruit; Citrus reticulata [Yu 2015]
- fruit (detection of VvVal transcripts coincides with the stabilization of acid levels in the fruits following a four-week period of rapid depletion); Vitis vinifera [Luecker 2004]
- fruit (transcripts become detectable in September, almost two months after flowering, then increase and reach a maximum at the final sample date in early October when the fruit is at peak maturity); Vitis vinifera [Luecker 2004]
- fruit peel; Citrus sinensis [Shen 2016]
- juice vesicle; Citrus reticulata [Yu 2015]
- leaf (vegetative tissues of young leaves); Vitis vinifera [Luecker 2004]
- pollen (pollen grain, during bloom); Vitis vinifera [Martin 2009]
- stem (green stem); Vitis vinifera [Luecker 2004]
- stem (wood bottom stem and top stem, high expression); Callitropsis nootkatensis [Beekwilder 2014]
- tendril; Vitis vinifera [Luecker 2004]

Subunits:
- x * 64400, calculated; Vitis vinifera [Luecker 2004]

Molecular weight:
- 64400 Da (x * 64400, calculated); Vitis vinifera [Luecker 2004]

pH optimum:
- 7; Callitropsis nootkatensis [Beekwilder 2014]

Temperature optimum:
- 40 °C; Callitropsis nootkatensis [Beekwilder 2014]

pI:
- 5.8 (calculated); Vitis vinifera [Luecker 2004]

Cloning:
- expressed in Nicotiana benthamiana leaves; Callitropsis nootkatensis [Cankar 2015]
- expressed in Yarrowia lipolytica; Callitropsis nootkatensis [Guo 2018]
- expression in Escherichia coli; Vitis vinifera [Luecker 2004]
- expression in Schizophyllum commune; Callitropsis nootkatensis [Scholtmeijer 2014]

Application:
- synthesis (8fold improvement in the production of valencene, in yeast co-engineered with a truncated and deregulated HMG1, mitochondrion-targeted heterologous farnesyl diphosphate synthase and a mitochondrion-targeted sesquiterpene synthase,i.e.valencene synthase. Production of the Citrus sesquiterpene valencene in yeast is affected by deletion of geranylgeranyl diphosphate synthase BTS1 but not of phosphatases DPP1 or LPP1); Citrus sinensis [Farhi 2011]
- synthesis (Introduction of a valencene synthase gene into mushroom-forming fungus Schizophyllum commune results in production of the sesquiterpene (+)-valencene, both in mycelium and in fruiting bodies. Levels of (+)-valencene in culture media of strains containing a mutated RGS regulatory protein gene are increased fourfold compared to those in wild-type transformants. Up to 16 mg l/1 (+)-valencene can be produced. The amount of (+)-valencene containing n-dodecane recovered from the culture medium increases six- to sevenfold in the mutant strains due to the absence of schizophyllan); Callitropsis nootkatensis [Scholtmeijer 2014]
- synthesis (expression of valencene synthase in Saccharomyces cerevisiae indicates potential for higher yields. In an optimized Rhodobacter sphaeroides strain, expression of valencene synthase increases valencene yields 14fold to 352 mg/l); Callitropsis nootkatensis [Beekwilder 2014]
- synthesis (heterologous expression of the (+)-valencene synthase gene in Corynebacterium glutamicum is not sufficient to enable (+)-valencene production, likely because provision of farnesyl diphosphate by endogenous prenyltransferases is too low. Upon deletion of two endogenous prenyltransferase genes and heterologous expression of either farnesyl diphosphate synthase gene ispA from Escherichia coli or ERG20 from Saccharomyces cerevisiae (+)-valencene production is observed. n-Dodecane is suitable for extraction of (+)-valencene from cultures and compatible with growth of Corynabacterium glutamicum. Production based on (+)-valencene synthase from Nootka cypress is superior to production by the enzyme from Citrus sinensis); Citrus sinensis, Callitropsis nootkatensis [Frohwitter 2014]

Names used:
- (+)-valencene synthase; Callitropsis nootkatensis [Guo 2018, Cankar 2015]
- terpene synthase 1; Citrus sinensis [Shen 2016]
- TPS1; Citrus reticulata, Citrus sinensis [Yu 2015, Shen 2016]
- Val; Vitis vinifera [Luecker 2004]
- ValCS; Vitis vinifera [Martin 2009]
- VitiM4670; Vitis vinifera [Luecker 2004]
- VvVal; Vitis vinifera [Luecker 2004]

References:
[Luecker 2004] Luecker, J.; Bowen, P.; Bohlmann, J. Vitis vinifera terpenoid cyclases: functional identification of two sesquiterpene synthase cDNAs encoding (+)-valencene synthase and (-)-germacrene D synthase and expression of mono- and sesquiterpene synthases in grapevine flowers and berries (2004), Phytochemistry, 65, 2649-2659.
[Farhi 2011] Farhi, M.; Marhevka, E.; Masci, T.; Marcos, E.; Eyal, Y.; Ovadis, M.; Abeliovich, H.; Vainstein, A. Harnessing yeast subcellular compartments for the production of plant terpenoids (2011), Metab. Eng., 13, 474-481.
[Martin 2009] Martin, D.M.; Toub, O.; Chiang, A.; Lo, B.C.; Ohse, S.; Lund, S.T.; Bohlmann, J. The bouquet of grapevine (Vitis vinifera L. cv. Cabernet Sauvignon) flowers arises from the biosynthesis of sesquiterpene volatiles in pollen grains (2009), Proc. Natl. Acad. Sci. USA, 106, 7245-7250.
[Scholtmeijer 2014] Scholtmeijer, K.; Cankar, K.; Beekwilder, J.; Woesten, H.A.; Lugones, L.G.; Bosch, D. Production of (+)-valencene in the mushroom-forming fungus S. commune (2014), Appl. Microbiol. Biotechnol., 98, 5059-5068.
[Frohwitter 2014] Frohwitter, J.; Heider, S.; Peters-Wendisch, P.; Beekwilder, J.; Wendisch, V. Production of the sesquiterpene (+)-valencene by metabolically engineered Corynebacterium glutamicum (2014), J. Biotechnol., 191, 205-213.
[Beekwilder 2014] Beekwilder, J.; van Houwelingen, A.; Cankar, K.; van Dijk, A.D.; de Jong, R.M.; Stoopen, G.; Bouwmeester, H.; Achkar, J.; Sonke, T.; Bosch, D. Valencene synthase from the heartwood of Nootka cypress (Callitropsis nootkatensis) for biotechnological production of valencene (2014), Plant Biotechnol. J., 12, 174-182.
[Guo 2018] Guo, X.; Sun, J.; Li, D.; Lu, W. Heterologous biosynthesis of (+)-nootkatone in unconventional yeast Yarrowia lipolytica (2018), Biochem. Eng. J., 137, 125-131 .
[Cankar 2015] Cankar, K.; Jongedijk, E.; Klompmaker, M.; Majdic, T.; Mumm, R.; Bouwmeester, H.; Bosch, D.; Beekwilder, J. (+)-Valencene production in Nicotiana benthamiana is increased by down-regulation of competing pathways (2015), Biotechnol. J., 10, 180-189 .
[Yu 2015] Yu, Q.; Plotto, A.; Baldwin, E.; Bai, J.; Huang, M.; Yu, Y.; Dhaliwal, H.; Gmitter, F.J. Proteomic and metabolomic analyses provide insight into production of volatile and non-volatile flavor components in mandarin hybrid fruit (2015), BMC Plant Biol., 15, 76 .
[Shen 2016] Shen, S.L.; Yin, X.R.; Zhang, B.; Xie, X.L.; Jiang, Q.; Grierson, D.; Chen, K.S. CitAP2.10 activation of the terpene synthase CsTPS1 is associated with the synthesis of (+)-valencene in Newhall orange (2016), J. Exp. Bot., 67, 4105-4115 .